alpha-D-Qui3NAc-(1->3)-alpha-L-Rha-(1->4)-beta-D-Gal-(1->3)-alpha-D-GalNAc-PP-Und (cpd47280) in ModelSEED biochemistry

formula C83H136N2O25P2, charge -2, mass 1623.933; SMILES CC(=O)N[C@@H]1[C@@H](O)[C@@H](O[C@@H]2[C@@H](O)[C@H](C)O[C@@H](O[C@@H]3[C@H](O)[C@@H](O)[C@H](O[C@H]4[C@@H](O)[C@@H](CO)O[C@H](OP(=O)([O-])OP(=O)([O-])OC/C=C(/C)CC/C=C(/C)CC/C=C(/C)CC/C=C(/C)CC/C=C(/C)CC/C=C(/C)CC/C=C(/C)CC/C=C(/C)CC/C=C(\C)CC/C=C(\C)CCC=C(C)C)[C@@H]4NC(C)=O)O[C@@H]3CO)[C@@H]2O)O[C@H](C)[C@H]1O; InChIKey YSLGUHAEYVPJOC-DSXWQFPSSA-L

Synonyms: 3-acetamido-3-deoxy-alpha-D-quinovosaminyl-(1->3)-alpha-L-rhamnopyranosyl-(1->4)-beta-D-galactopyranosyl-(1->3)-N-acetyl-alpha-D-galactosaminyl-diphospho-ditrans,octacis-undecaprenol

MetaCyc CPD-23903

Formed in:
- dTDP-3-acetamido-3,6-dideoxy-alpha-D-glucopyranose + alpha-L-Rha-(1->4)-beta-D-Gal-(1->3)-alpha-D-GalNAc-PP-Und <=> H+ + dTDP + alpha-D-Qui3NAc-(1->3)-alpha-L-Rha-(1->4)-beta-D-Gal-(1->3)-alpha-D-GalNAc-PP-Und (rxn57672)
- H+ [outside] + alpha-D-Qui3NAc-(1->3)-alpha-L-Rha-(1->4)-beta-D-Gal-(1->3)-alpha-D-GalNAc-PP-Und [inside] <=> H+ [inside] + alpha-D-Qui3NAc-(1->3)-alpha-L-Rha-(1->4)-beta-D-Gal-(1->3)-alpha-D-GalNAc-PP-Und [outside] (rxn59254)
Consumed in:
- 2 alpha-D-Qui3NAc-(1->3)-alpha-L-Rha-(1->4)-beta-D-Gal-(1->3)-alpha-D-GalNAc-PP-Und <=> H+ + Bactoprenyl diphosphate + Escherichia coli serotype O:71/Salmonella enterica serotype O:28ac pre-O antigen (rxn59124)